Prostaglandin F2-alpha receptor (PTGFR, UniProt P43088)

Organism: Homo sapiens

Reactions it takes part in:
Prostaglandin F2a => Prostaglandin F2-alpha receptor

Function:
Receptor for prostaglandin F2-alpha (PGF2-alpha). The activity of this receptor is mediated by G proteins which activate a phosphatidylinositol-calcium second messenger system. Initiates luteolysis in the corpus luteum